# Fenoterol
KEGG drug group DG00451

Class
Cardiovascular agent
DG01456  Adrenergic receptor agonist
DG01455  beta-Adrenergic receptor agonist
DG01452  beta2-Adrenergic receptor agonist

Members
D04157  Fenoterol (USAN/INN)
D01428  Fenoterol hydrobromide (JAN)  <JP>

Comment
ATC code: G02CA03 R03AC04 R03CC04
